Type: antibody

Targets:
1. TIM3 (CD366) (antibody, binding; pKd 9.1; monkey; PMID 36196369)
2. TIM3 (CD366) [HAVCR2] (antibody, binding; pKd 9.8; human; PMID 36196369)
3. TIM3 (CD366) [HAVCR2] (antibody, inhibition; pIC50 8.3; human; PMID 36196369)

Ligand: sabatolimab